Reaction: N(4)-{beta-D-GlcNAc-(1->2)-alpha-D-Man-(1->3)-[beta-D-GlcNAc-(1->2)-alpha-D-Man-(1->6)]-beta-D-Man-(1->4)-beta-D-GlcNAc-(1->4)-beta-D-GlcNAc}-L-asparaginyl-[protein] + UDP-alpha-D-xylose = N(4)-{beta-D-GlcNAc-(1->2)-alpha-D-Man-(1->3)-[beta-D-GlcNAc-(1->2)-alpha-D-Man-(1->6)]-[beta-D-Xyl-(1->2)]-beta-D-Man-(1->4)-beta-D-GlcNAc-(1->4)-beta-D-GlcNAc}-L-asparaginyl-[protein] + UDP
Not balanced or not checked.
Compounds:
- N(4)-{beta-D-GlcNAc-(1->2)-alpha-D-Man-(1->3)-[beta-D-GlcNAc-(1->2)-alpha-D-Man-(1->6)]-beta-D-Man-(1->4)-beta-D-GlcNAc-(1->4)-beta-D-GlcNAc}-L-asparaginyl-[protein] (MNXM1090655; rheaG:13526)
- UDP-alpha-D-xylose (MNXM1363954; chebi:57632), C14H20N2O16P2, charge -2, SMILES O=C1C=CN([C@@H]2O[C@H](COP(=O)([O-])OP(=O)([O-])O[C@H]3OC[C@@H](O)[C@H](O)[C@H]3O)[C@@H](O)[C@H]2O)C(=O)N1
- N(4)-{beta-D-GlcNAc-(1->2)-alpha-D-Man-(1->3)-[beta-D-GlcNAc-(1->2)-alpha-D-Man-(1->6)]-[beta-D-Xyl-(1->2)]-beta-D-Man-(1->4)-beta-D-GlcNAc-(1->4)-beta-D-GlcNAc}-L-asparaginyl-[protein] (MNXM1090657; rheaG:13530)
- UDP (MNXM1102128; chebi:58223), C9H11N2O12P2, charge -3, SMILES O=C1C=CN([C@@H]2O[C@H](COP(=O)([O-])OP(=O)([O-])[O-])[C@@H](O)[C@H]2O)C(=O)N1

The same reaction in each source database:
- Rhea: N(4)-{beta-D-GlcNAc-(1->2)-alpha-D-Man-(1->3)-[beta-D-GlcNAc-(1->2)-alpha-D-Man-(1->6)]-beta-D-Man-(1->4)-beta-D-GlcNAc-(1->4)-beta-D-GlcNAc}-L-asparaginyl-[protein] + UDP-alpha-D-xylose = N(4)-{beta-D-GlcNAc-(1->2)-alpha-D-Man-(1->3)-[beta-D-GlcNAc-(1->2)-alpha-D-Man-(1->6)]-[beta-D-Xyl-(1->2)]-beta-D-Man-(1->4)-beta-D-GlcNAc-(1->4)-beta-D-GlcNAc}-L-asparaginyl-[protein] + UDP + H(+)

Names: glycoprotein 2-beta-D-xylosyltransferase
EC numbers: 2.4.2.38 (glycoprotein 2-beta-D-xylosyltransferase)
Source identifiers: Rhea 10612
MetaNetX MNXR165415
